Organism: Homo sapiens

Regulation collected from pathway and interaction resources:
1. SMAD3 (SMAD family member 3) activates (majority of sources) or inhibits [this gene product] [ACSN, Wang; PMID 11013220, 11074002, 11114293, 9389648]
2. SMAD4 (SMAD family member 4) activates (majority of sources) or inhibits [this gene product] [ACSN, Wang; PMID 11013220, 11074002, 11114293, 9389648]
3. SP1 (Transcription factor Sp1) activates [this gene product] [ACSN, Wang; PMID 11013220, 11114293]
4. VWF (von Willebrand factor) acts on [this gene product] [Cellinker, HPRD; PMID 19286885, 3490481]
5. COLGALT1 (Procollagen galactosyltransferase 1) activates [this gene product] [SIGNOR; PMID 19075007]
6. COLGALT2 (Procollagen galactosyltransferase 2) activates [this gene product] [SIGNOR; PMID 19075007]
7. COMP (Cartilage oligomeric matrix protein) acts on [this gene product] [Cellinker; PMID 27318326]
8. MMP1 (Interstitial collagenase) inhibits [this gene product] [SIGNOR; PMID 17318226]
9. MYB (Transcriptional activator Myb) activates [this gene product] [SPIKE, Wang; PMID 9989795]
10. NFIC (Nuclear factor 1 C-type) acts on [this gene product] [SPIKE; PMID 12760745]
11. VCAN (Versican core protein) acts on [this gene product] [Cellinker; PMID 16045811]
12. Signalling regulators without a cited paper, each activates [this gene product]: EDN1, EDNRA, EDNRB, FOSL2, JUN, JUNB, STAT6, TGFB1 [Wang]
13. Signalling regulators without a cited paper, each inhibits [this gene product]: ESR1, LGALS1, MAX, MYC, TBX2, TNF, ZBTB17 [Wang]
14. SMAD3 (SMAD family member 3) induces transcription of [this gene product] [ExTRI, NTNU.Curated, TFactS, DoRothEA confidence D; PMID 10797313, 11007770, 11114293, 11134049, 11279127, 12515830, 12759229, 12917425, 14512876, 16319104, 16849317, 18771671, 18791848, 20595680, 22048127, 9886263]
15. SP1 (Transcription factor Sp1) induces transcription of [this gene product] [DoRothEA-A, ExTRI, NTNU.Curated, PAZAR, TFactS, TRRD, DoRothEA confidence A; PMID 10771485, 11114293, 11278686, 11348466, 12760745, 16319104, 16564026, 20429888, 22049076, 8182090, 8524247, 9143363, 9242631, 9278495, 9882423]
16. SMAD4 (SMAD family member 4) induces transcription of [this gene product] [ExTRI, NTNU.Curated; PMID 10797313, 10918613, 11007770, 16319104, 19641518, 22048127, 9886263]
17. SMAD7 (SMAD family member 7) represses transcription of [this gene product] [ExTRI, NTNU.Curated, TFactS; PMID 11279127, 14520013, 16126788, 19397700, 19641518, 9886263]
18. FLI1 (Friend leukemia integration 1 transcription factor) represses transcription of [this gene product] [ExTRI, NTNU.Curated, SIGNOR, TRRUST, DoRothEA confidence D; PMID 11278621, 19158279, 22591006, 24058639]
19. RFX5 (DNA-binding protein RFX5) represses transcription of [this gene product] [DoRothEA-A, ExTRI, HTRI, HTRIdb, TRRUST, DoRothEA confidence A; PMID 12968017, 15247294, 16464847, 23079621]
20. SMAD2 (SMAD family member 2) induces transcription of [this gene product] [ExTRI, GEREDB, NTNU.Curated; PMID 11478938, 16319104, 19397700, 9886263]
21. EGR1 (Early growth response protein 1) induces transcription of [this gene product] [ExTRI, NTNU.Curated; PMID 11169739, 12729460, 16702209]
22. ETS1 (Protein C-ets-1) induces transcription of [this gene product] [ExTRI, NTNU.Curated; PMID 11278621, 16564026, 24058639]
23. MYB (Transcriptional activator Myb) induces transcription of [this gene product] [ExTRI, TRRUST, DoRothEA confidence D; PMID 12424255, 2536148, 9989795]
24. NFKB1 complex represses transcription of [this gene product] [DoRothEA-A, ExTRI, HTRI, TRRUST; PMID 10201951, 17538965, 8621730]
25. NFKB1+NFKB2 complex represses transcription of [this gene product] [DoRothEA-A, ExTRI, HTRI, TRRUST; PMID 10201951, 17538965, 8621730]
26. NFKB1+REL complex represses transcription of [this gene product] [DoRothEA-A, ExTRI, HTRI, TRRUST; PMID 10201951, 17538965, 8621730]
27. NFKB1+RELA complex represses transcription of [this gene product] [DoRothEA-A, ExTRI, HTRI, TRRUST; PMID 10201951, 17538965, 8621730]
28. NFKB1+RELB complex represses transcription of [this gene product] [DoRothEA-A, ExTRI, HTRI, TRRUST; PMID 10201951, 17538965, 8621730]
29. NFKB2 complex represses transcription of [this gene product] [DoRothEA-A, ExTRI, HTRI, TRRUST; PMID 10201951, 17538965, 8621730]
30. NFKB2+REL complex represses transcription of [this gene product] [DoRothEA-A, ExTRI, HTRI, TRRUST; PMID 10201951, 17538965, 8621730]
31. NFKB2+RELA complex represses transcription of [this gene product] [DoRothEA-A, ExTRI, HTRI, TRRUST; PMID 10201951, 17538965, 8621730]
32. NFKB2+RELB complex represses transcription of [this gene product] [DoRothEA-A, ExTRI, HTRI, TRRUST; PMID 10201951, 17538965, 8621730]
33. REL complex represses transcription of [this gene product] [DoRothEA-A, ExTRI, HTRI, TRRUST; PMID 10201951, 17538965, 8621730]
34. RELA complex represses transcription of [this gene product] [DoRothEA-A, ExTRI, HTRI, TRRUST; PMID 10201951, 17538965, 8621730]
35. RELA+RELB complex represses transcription of [this gene product] [DoRothEA-A, ExTRI, HTRI, TRRUST; PMID 10201951, 17538965, 8621730]
36. RELB complex represses transcription of [this gene product] [DoRothEA-A, ExTRI, HTRI, TRRUST; PMID 10201951, 17538965, 8621730]
37. REL+RELA complex represses transcription of [this gene product] [DoRothEA-A, ExTRI, HTRI, TRRUST; PMID 10201951, 17538965, 8621730]
38. REL+RELB complex represses transcription of [this gene product] [DoRothEA-A, ExTRI, HTRI, TRRUST; PMID 10201951, 17538965, 8621730]
39. RUNX2 (Runt-related transcription factor 2) induces transcription of [this gene product] [ExTRI, NTNU.Curated, ReMap, SIGNOR, DoRothEA confidence D; PMID 11106645, 11331591, 19649655]
40. YBX1 (Y-box-binding protein 1) represses transcription of [this gene product] [ExTRI, NTNU.Curated; PMID 12446674, 12917425, 16278212]
41. CEBPZ (CCAAT/enhancer-binding protein zeta) induces transcription of [this gene product] [ExTRI, TRRUST, DoRothEA confidence D; PMID 3733754, 8910550]
42. CIITA (MHC class II transactivator) represses transcription of [this gene product] [TRRUST; PMID 15247294, 16439692]
43. EP300 (Histone acetyltransferase p300) induces transcription of [this gene product] [ENCODE-distal, TFactS, TRRUST; PMID 19828133, 24058639]
44. HDAC1 (Histone deacetylase 1) induces transcription of [this gene product] [TRRUST; PMID 16464847, 24058639]
45. NFIC (Nuclear factor 1 C-type) induces transcription of [this gene product] [ExTRI, JASPAR, PAZAR, ReMap, DoRothEA confidence B; PMID 7768510, 12760745]
46. SCX (Basic helix-loop-helix transcription factor scleraxis) induces transcription of [this gene product] [ExTRI, TFactS; PMID 19828133, 22796342]
47. STAT6 (Signal transducer and activator of transcription 6) induces transcription of [this gene product] [ExTRI, TRRUST, DoRothEA confidence D; PMID 12905482, 14603527]
48. AR (Androgen receptor) regulates transcription of [this gene product] [HTRIdb; PMID 20610535]
49. HDAC2 (Histone deacetylase 2) represses transcription of [this gene product] [TRRUST; PMID 16464847]
50. HES1 (Transcription factor HES-1) induces transcription of [this gene product] [Pavlidis2021; PMID 25107895]
51. ID2 (DNA-binding protein inhibitor ID-2) represses transcription of [this gene product] [ExTRI, TFactS; PMID 16126788]
52. ID3 (DNA-binding protein inhibitor ID-3) represses transcription of [this gene product] [ExTRI, TFactS; PMID 16126788]
53. KLF11 (Krueppel-like factor 11) induces transcription of [this gene product] [ExTRI, TRRUST, DoRothEA confidence D; PMID 24069400]
54. NFKB1 (Nuclear factor NF-kappa-B p105 subunit) represses transcription of [this gene product] [DoRothEA-A, ENCODE-distal, HTRI, HTRIdb, TRRUST, DoRothEA confidence A; PMID 10201951]
55. NOTCH1 (Neurogenic locus notch homolog protein 1) induces transcription of [this gene product] [Pavlidis2021; PMID 25107895]
56. RELA (Transcription factor p65) represses transcription of [this gene product] [DoRothEA-A, HTRI, HTRIdb, TRRUST, DoRothEA confidence A; PMID 10201951]
57. RFX1 (MHC class II regulatory factor RFX1) induces transcription of [this gene product] [DoRothEA-A, HTRI, HTRIdb, TRRUST, DoRothEA confidence A; PMID 16464847]
58. SIRT1 (NAD-dependent protein deacetylase sirtuin-1) represses transcription of [this gene product] [TRRUST; PMID 23079621]
59. SMAD1 (SMAD family member 1) induces transcription of [this gene product] [ExTRI, NTNU.Curated; PMID 9886263]
60. SOX9 (Transcription factor SOX-9) induces transcription of [this gene product] [TFactS; PMID 19828133]
61. SRF (Serum response factor) induces transcription of [this gene product] [ExTRI, NTNU.Curated; PMID 22049076]
62. STAT1 (Signal transducer and activator of transcription 1-alpha/beta) induces transcription of [this gene product] [ExTRI, KEGG, NTNU.Curated, PAZAR, DoRothEA confidence A; PMID 11134049]
63. TCF3 (Transcription factor E2-alpha) induces transcription of [this gene product] [TFactS; PMID 19828133]
64. TWIST1 (Twist-related protein 1) induces transcription of [this gene product] [ExTRI, NTNU.Curated; PMID 11169739]
65. YY1 (Transcriptional repressor protein YY1) induces transcription of [this gene product] [TRRUST, DoRothEA confidence D; PMID 8910550]
66. ZEB1 (Zinc finger E-box-binding homeobox 1) represses transcription of [this gene product] [ExTRI, NTNU.Curated; PMID 17360662]
67. ZEB2 (Zinc finger E-box-binding homeobox 2) represses transcription of [this gene product] [ExTRI, NTNU.Curated; PMID 21236582]
68. hsa-let-7g targets the mRNA of [this gene product] [miRTarBase; PMID 20338660]
69. hsa-miR-26b-5p targets the mRNA of [this gene product] [miRTarBase; PMID 28079129]
70. hsa-miR-29c targets the mRNA of [this gene product] [miR2Disease, miRTarBase, miRecords; PMID 18390668]
71. Small molecules without a cited paper, each acts on [this gene product]: 30323, 31703 [CancerDrugsDB]
72. Cleavage at Gly775 by MMP1 [SIGNOR; PMID 17318226]
73. Binding partners, no direction known: COL5A3 [HINT, HPRD; PMID 10722718, 6501291, 7346227]; KCNIP4 [HINT, HuRI, IntAct; PMID 26871637, 32296183]; MMP9 [HINT, HPRD; PMID 19010413, 9878537]; SGTA [HINT, HuRI, IntAct; PMID 26871637, 25416956, 32296183]; TGFBI [HINT, HPRD; PMID 11867580, 12034705]; UBQLN1 [HINT, HuRI, IntAct; PMID 26871637, 25416956, 32296183]

Intercellular roles and location: adhesion, ecm, extracellular, intracellular, ligand regulator, matrix adhesion, secreted
SIGNOR pathways: myCAF signaling in PDAC

Target: COL1A2
Identifier: P08123
Protein name: Collagen alpha-2(I) chain